CO regulon
Arabidopsis thaliana, ATRM (Arabidopsis Transcriptional Regulatory Map)

Regulator gene: AT5G15840, B-box type zinc finger protein with CCT domain-containing protein

Activated targets (7):
- FT (AT1G65480), PEBP (phosphatidylethanolamine-binding protein) family protein: PMID 14630968, 17219103, 19582143, 16183837, 18676661, 12700762, 20472817, 12239570, 17965272, 14628054, 18296627, 16980594, 19154317, 17138697
- AP1 (AT1G69120), K-box region and MADS-box transcription factor family protein: PMID 12837818, 19432994, 10406123
- AGL17 (AT2G22630), AGAMOUS-like 17: PMID 18363787
- AGL20 (AT2G45660), AGAMOUS-like 20: PMID 17219103, 16183837, 15618421, 18363787, 12169635, 12940954, 18298670
- PCC1 (AT3G22231), pathogen and circadian controlled 1: PMID 19781011
- TSF (AT4G20370), PEBP (phosphatidylethanolamine-binding protein) family protein: PMID 18667727, 15951566, 19154317
- LFY (AT5G61850), floral meristem identity control protein LEAFY (LFY): PMID 9136624, 9596637, 10583960, 10363371, 18363787, 10995392, 9836739, 10406123
